Anti-HIV agent
KEGG drug group DG03107

Class
- Antiviral

Members
- HIV reverse transcriptase inhibitor
- D00413  Zidovudine (JP19/USP/INN)  <JP/US>
- D00296  Didanosine (JAN/USP/INN)
- D00412  Zalcitabine (JAN/USP/INN)
- D00445  Stavudine (USAN/INN); Sanilvudine (JAN)
- D00353  Lamivudine (JAN/USP/INN)  <JP/US>
- DG00660  Abacavir
- D07057  Abacavir (INN)
- D00891  Abacavir sulfate (JAN/USP)  <JP/US>
- D02734  Abacavir succinate (USAN)
- DG01223  Tenofovir
- D06074  Tenofovir (USAN)
- D01982  Tenofovir disoproxil fumarate (JAN/USAN)  <JP/US>
- D10834  Tenofovir disoproxil phosphate
- D11391  Tenofovir disoproxil maleate
- D10428  Tenofovir alafenamide (USAN/INN)
- D10605  Tenofovir alafenamide fumarate (JAN/USAN)  <JP/US>
- D13304  Tenofovir alafenamide monofumarate (USAN)
- D01199  Emtricitabine (JAN/USAN/INN)  <US>
- D00435  Nevirapine (JAN/USP/INN)  <JP/US>
- DG00662  Delavirdine
- D07782  Delavirdine (INN)
- D00895  Delavirdine mesylate (USAN); Delavirdine mesilate (JAN)
- D00896  Efavirenz (JAN/USP/INN)  <US>
- D04112  Etravirine (JAN/USAN/INN)  <US>
- DG00663  Rilpivirine
- D09720  Rilpivirine (JAN/USAN/INN)  <JP>
- D09958  Rilpivirine hydrochloride (JAN/USAN)  <JP/US>
- D10624  Doravirine (JAN/USAN/INN)  <JP/US>
- D13018  Elsulfavirine (INN)
- D11246  Dapivirine (USAN/INN)
- D01055  Emivirine (USAN/INN)
- D02890  Amdoxovir (USAN/INN)
- D03981  Elvucitabine (USAN/INN)
- D04786  Loviride (USAN/INN)
- D06580  Dexelvucitabine (USAN/INN)
- D03001  Atevirdine mesylate (USAN)
- D03371  Capravirine (USAN/INN)
- D09634  Lersivirine (USAN/INN)
- D09906  Fosdevirine (USAN/INN)
- D13189  Alimatravir (USAN)
- HIV protease inhibitor
- DG00653  Saquinavir
- D00429  Saquinavir (JAN/USP/INN)
- D01160  Saquinavir mesylate (USP); Saquinavir mesilate (JAN)
- DG00654  Indinavir
- C07051  Indinavir
- D03833  Indinavir (USAN)
- D00897  Indinavir sulfate (USP)
- D02861  Indinavir sulfate ethanolate (JAN)
- D00427  Ritonavir (JAN/USP/INN)  <JP/US>
- DG00655  Nelfinavir
- D08259  Nelfinavir (INN)
- D00899  Nelfinavir mesylate (USAN/INN); Nelfinavir mesilate (JAN)  <US>
- D00894  Amprenavir (JAN/USAN/INN)
- DG00656  Fosamprenavir
- D02497  Fosamprenavir (INN)
- D02867  Fosamprenavir calcium hydrate (JAN)
- D03835  Fosamprenavir calcium (USAN)  <US>
- D03837  Fosamprenavir sodium (USAN)
- DG00657  Atazanavir
- D07471  Atazanavir (INN)
- D01276  Atazanavir sulfate (JAN/USAN)  <US>
- DG00658  Tipranavir
- D08605  Tipranavir (INN)
- D03843  Tipranavir disodium (USAN)
- DG00659  Darunavir
- D03656  Darunavir (USAN/INN)  <US>
- D06478  Darunavir ethanolate (JAN)  <JP/US>
- D12637  Darunavir hydrate  <US>
- D12752  Darunavir propylene glycolate  <US>
- D02498  Lopinavir and ritonavir  <JP/US>
- D01425  Lopinavir (JAN/USP/INN)
- D03253  Brecanavir (USAN)
- D03839  Droxinavir hydrochloride (USAN)
- D03840  Palinavir (USAN/INN)
- D03842  Telinavir (USAN/INN)
- D05538  Mozenavir (INN)
- HIV integrase inhibitor
- DG00666  Raltegravir
- D06676  Raltegravir (INN)
- D07133  Raltegravir potassium (JAN/USAN)  <JP/US>
- D06677  Elvitegravir (JAN/USAN)
- DG00667  Dolutegravir
- D10066  Dolutegravir (USAN)
- D10113  Dolutegravir sodium (JAN/USAN)  <JP/US>
- DG01628  Cabotegravir
- D10548  Cabotegravir (JAN/USAN/INN)  <JP/US>
- D10549  Cabotegravir sodium (JAN/USAN)  <JP/US>
- DG02404  Bictegravir
- D10909  Bictegravir (USAN/INN)
- D10910  Bictegravir sodium (JAN/USAN)
- D02499  Enfuvirtide (USAN/INN)
- D06670  Maraviroc (JAN/INN)  <JP/US>
- D10708  Fostemsavir tromethamine (USAN)  <US>
- Lenacapavir
- D12161  Lenacapavir (USAN/INN)
- D12162  Lenacapavir sodium (JAN/USAN)  <JP/US>
- D07507  Zidovudine and lamivudine  <JP/US>
- D08775  Abacavir sulfate and lamivudine  <JP/US>
- D02297  Emtricitabine and tenofovir disoproxil  <JP/US>
- D10838  Abacavir, lamivudine and zidovudine  <US>
- D11521  Lamivudine, nevirapine and zidovudine
- D10851  Efavirenz, emtricitabine and tenofovir disoproxil  <US>
- D10571  Rilpivirine hydrochloride, tenofovir disoproxil fumarate and emtricitabine  <US>
- D10756  Elvitegravir, cobicistat, emtricitabine and tenofovir disoproxil  <US>
- D11392  Efavirenz, lamivudine and tenofovir disoproxil fumarate  <US>
- D11395  Lamivudine and tenofovir disoproxil  <US>
- D10600  Dolutegravir, abacavir and lamivudine  <JP/US>
- D10832  Darunavir and cobicistat  <JP/US>
- D10753  Atazanavir and cobicistat  <US>
- D10754  Lamivudine and raltegravir
- D10835  Emtricitabine and tenofovir alafenamide  <JP/US>
- D10755  Elvitegravir, cobicistat, emtricitabine and tenofovir alafenamide  <JP/US>
- D10836  Emtricitabine, rilpivirine and tenofovir alafenamide  <JP/US>
- D11039  Bictegravir, emtricitabine and tenofovir alafenamide  <JP/US>
- D11282  Dolutegravir sodium and rilpivirine hydrochloride  <JP/US>
- D11382  Darunavir, cobicistat, emtricitabine and tenofovir alafenamide  <JP/US>
- D11396  Doravirine, lamivudine and tenofovir disoproxil  <US>
- D11522  Dolutegravir and lamivudine  <JP/US>
- D13020  Labuvirtide (INN)
- D13246  Doravirine and islatravir  <JP/US>
